Chorismate biosynthesis in Bordetella avium (strain 197N)

Class: Metabolic intermediate biosynthesis

Sub-pathway: chorismate from D-erythrose 4-phosphate and phosphoenolpyruvate
Step 3 of 7: 3-dehydroquinate dehydratase, gene aroQ (BAV2998), UniProt Q2KUV4, EC 4.2.1.10
  3-dehydroquinate = 3-dehydroshikimate + H2O [RHEA:21096]
  Evidence for the pathway: by sequence model
Step 4 of 7: Shikimate dehydrogenase (NADP(+)), gene aroE (BAV3004), UniProt Q2KUU3, EC 1.1.1.25
  shikimate + NADP(+) = 3-dehydroshikimate + NADPH + H(+) [RHEA:17737]
  Evidence for the pathway: by sequence model
Step 5 of 7: Shikimate kinase, gene aroK (BAV0073), UniProt Q2L1Z2, EC 2.7.1.71
  shikimate + ATP = 3-phosphoshikimate + ADP + H(+) [RHEA:13121]
  Cofactors: Mg(2+)
  Location: Cytoplasm
  Function: Catalyzes the specific phosphorylation of the 3-hydroxyl group of shikimic acid using ATP as a cosubstrate.
  Evidence for the pathway: by sequence model
Step 6 of 7: 3-phosphoshikimate 1-carboxyvinyltransferase, gene aroA (BAV1352), UniProt Q2L2S7, EC 2.5.1.19
  3-phosphoshikimate + phosphoenolpyruvate => 5-O-(1-carboxyvinyl)-3-phosphoshikimate + phosphate [RHEA:21256]
  Location: Cytoplasm
  Function: Catalyzes the transfer of the enolpyruvyl moiety of phosphoenolpyruvate (PEP) to the 5-hydroxyl of shikimate-3-phosphate (S3P) to produce enolpyruvyl shikimate-3-phosphate and inorganic phosphate.
  Evidence for the pathway: by sequence model
Step 7 of 7: Chorismate synthase, gene aroC (BAV2273), UniProt Q2KYK7, EC 4.2.3.5
  5-O-(1-carboxyvinyl)-3-phosphoshikimate = chorismate + phosphate [RHEA:21020]
  Cofactors: FMNH2
  Evidence for the pathway: by sequence model
